References for The Transmembrane protein 139 (TMEM139) Family (TC 8.A.60)

Nuiplot, N.O., M. Junking, N. Duangtum, S. Khunchai, N. Sawasdee, P.T. Yenchitsomanus, and V. Akkarapatumwong. (2015). Transmembrane protein 139 (TMEM139) interacts with human kidney isoform of anion exchanger 1 (kAE1). Biochem. Biophys. Res. Commun. 463: 706-711.